Curated chemical-gene interactions, Comparative Toxicogenomics Database
Organism: Homo sapiens

The compound results in increased expression of mRNA:
- GDF15, NQO1 (PMID 32662633)

The compound results in decreased expression of mRNA:
- RAB27B, TXNIP (PMID 32662633)

Compound: origamicin (MeSH C515679)
